Enzyme: CPK32
Species: Arabidopsis thaliana
Database: iPTMnet
Note: the organism is that of the substrates

Substrates (phosphorylation sites) (1):
- ABF4 (ABRE binding factor 4): S110 (UniProt); PMID 16299177
